Sox6 (MGI:MGI:98368)
GO-CAM causal activity model. Organism: Mus musculus.

Annotated activities:
- Sox6 has DNA binding [direct assay: PMID 12446692]
- Sox6 has DNA-binding transcription factor activity [genetic interaction: PMID 9755172]
- Sox6 acts causally upstream of or within oligodendrocyte cell fate specification [mutant phenotype: PMID 17084361]
- Sox6 acts causally upstream of or within post-embryonic development [mutant phenotype: PMID 16462943]
- Sox6 acts causally upstream of or within muscle cell differentiation (results in acquisition of features of cardiac muscle cell) [direct assay: PMID 14530442]
- Sox6 acts causally upstream of or within oligodendrocyte differentiation [mutant phenotype: PMID 17084361]
- Sox6 acts causally upstream of or within negative regulation of transcription by RNA polymerase II (occurs in liver) [mutant phenotype: PMID 16462943]
- Sox6 acts causally upstream of or within erythrocyte differentiation [mutant phenotype: PMID 20711497]
- Sox6 acts causally upstream of or within negative regulation of transcription by RNA polymerase II [direct assay: PMID 16462943]
- Sox6 acts causally upstream of or within positive regulation of transcription by RNA polymerase II (input Col2a1) [genetic interaction: PMID 9755172]
- Sox6 acts causally upstream of or within negative regulation of DNA-templated transcription [direct assay: PMID 17084361]
- Sox6 acts causally upstream of or within regulation of gene expression [mutant phenotype: PMID 20711497]
- Sox6 acts causally upstream of or within cardiac muscle cell differentiation (results in acquisition of features of cardiac muscle cell) [direct assay: PMID 14530442]
- Sox6 acts causally upstream of or within cell fate commitment (occurs in thoracic vertebral cartilage condensation) [genetic interaction: PMID 15634692]
- Sox6 acts causally upstream of or within positive regulation of DNA-templated transcription [direct assay: PMID 17084361]
- Sox6 acts causally upstream of or within regulation of DNA-templated transcription [direct assay: PMID 12446692]
- Sox6 acts causally upstream of or within erythrocyte development (occurs in liver) [mutant phenotype: PMID 16462943]
- Sox6 acts causally upstream of or within in utero embryonic development [mutant phenotype: PMID 17084361]
- Sox6 acts causally upstream of or within negative regulation of DNA-templated transcription (occurs in erythroid progenitor cell; occurs in liver) [mutant phenotype: PMID 16462943]
- Sox6 acts causally upstream of or within cell morphogenesis [mutant phenotype: PMID 16462943]
- Sox6 acts causally upstream of or within cartilage development (results in development of thoracic vertebral cartilage condensation) [genetic interaction: PMID 15634692]
- Sox6 acts causally upstream of or within hemopoiesis [mutant phenotype: PMID 16462943]
- Sox6 has protein binding; input Dazap2 [physical interaction: PMID 14530442]
- Sox6 has protein binding; input Sox5 [physical interaction: PMID 17084361, PMID 9755172]
- Sox6 has protein binding; input Cenpk [physical interaction: PMID 10996314]
- Sox6 has sequence-specific DNA binding [direct assay: PMID 16462943]
- Sox6 has transcription cis-regulatory region binding [direct assay: PMID 17084361]
Other statements:
- Sox6 (located in nucleus) [direct assay: PMID 21884692]
- Sox6 (part of transcription regulator complex) [curator inference: PMID 14530442]